superpathway of dTDP-glucose-derived O-antigen building blocks biosynthesis (MetaCyc pathway; reactions matched in BKMS-react)

- dTDP-4-dehydro-6-deoxyglucose reductase (EC 1.1.1.266); dTDP-4-dehydro-6-deoxyglucose reductase [NAD(P)H] (EC 1.1.1.B28): dTDP-alpha-D-fucopyranose + NADP+ = dTDP-4-dehydro-6-deoxy-alpha-D-glucose + NADPH + H+
   note: natural substrates
   ids: KEGG R05687; MetaCyc 1.1.1.266-RXN,RXN-14532; BRENDA BR26046
- dTDP-6-deoxy-L-talose 4-dehydrogenase (NAD+) (EC 1.1.1.339); dTDP-6-deoxy-L-talose 4-dehydrogenase [NAD(P)+] (EC 1.1.1.344): dTDP-6-deoxy-beta-L-talose + NAD+ = dTDP-4-dehydro-beta-L-rhamnose + NADH + H+
   note: natural substrates
   ids: MetaCyc RXN-13749,RXN-14184_WOP; BRENDA BR49657_WOP
Gene names in square brackets are Swiss-Prot proteins with that EC number.